Targeting the Mevalonate Cascade as a New Therapeutic Approach in Heart Disease, Cancer and Pulmonary Disease
Targeting the Mevalonate Cascade as a New Therapeutic Approach in Heart Disease, Cancer and Pulmonary Disease. Behzad Yeganeh, et al. Pharmacol Ther. ;143(1):87-110. PMC4005604, F2

Statins, bisphosphonates, FTIs and GGTIs are different classes of drugs which have various inhibitory effects on the MVA pathway. Statins block the conversion of HMG-CoA to MVA by suppressing the HMGCR and thereby inhibits Rac geranylgeranylation and Ras farnesylation. Statins also attenuate reactive oxygen species (ROS) derived from NADPH oxidase. Bisphosphonates (BPs) inhibit the IPP isomerase and isoprenoid biosynthesis downstream by targeting FPP synthase and indirectly interfering with protein isoprenylation. FTIs and GGTIs are prenyltransferase inhibitors. The formation of a covalent bond between the isoprenoids FPP and GGPP and the GTPases (e.g. Ras, Rho and Rac) by prenyl transferases is targeted by FTIs and GGTIs. Other inhibitors such as squalene synthase inhibitors (SQSIs) and oxidosqualene cyclase inhibitors (OSCIs) target the synthesis of the cholesterol precursor squalene and lanosterol synthesis, respectively.

Automatic matches of the figure's words to Homo sapiens gene names (unchecked): KLHL27, CDC42, RHO, MTOR, VIT
